TNFRSF11A (tumor necrosis factor receptor superfamily, member 11a, NFKB activator)
Signalling relations curated in SPIKE. Organism: Homo sapiens.

Interacts with: TRAF6 (Y2H) [PMID 10075662, 17145710]; TRAF1 (IP) [PMID 16713569]; TRAF2 (IP) [PMID 10075662, 16713569]; TRAF5 (Y2H) [PMID 10075662, 17145710]